Possible Homo sapiens genes, matched automatically to the figure's text: C3, HPX, FGB, ACTB

Caption: Differentially expressed protein (DEP) expression in the plasma of rainbow trout exposed to thermal stress. The thickness of the red or blue circle, edge, and letters indicates the magnitude of higher or lower expression respectively, at 4, 24, and 72 hpt compared to control. The DEPs were clustered by ko_id with glycolysis/glyconeogenesis, hypoxia-inducible factor 1 (HIF-1) signaling pathway, hemoglobin, platelet activation, complement and coagulation cascades, and processing of released iron, heme, and hemoglobin.
Paper: Multi-Omics Analysis Provides Novel Insight into Immuno-Physiological Pathways and Development of Thermal Resistance in Rainbow Trout Exposed to Acute Thermal Stress. HyeongJin Roh, et al. Int J Mol Sci. 2020 Dec;21(23):9198. PMC7731343, F7
Pathway figure: Differentially expressed protein (DEP) expression in the plasma of rainbow trout exposed to thermal stress
